1,4-dimethylnaphthalene
Danio rerio, Comparative Toxicogenomics Database, MeSH C031969

1,4-dimethylnaphthalene results in increased expression of protein:
- cyp1a (PMID 29094189)

Effects on cell and tissue processes:
- [1,4-dimethylnaphthalene affects larval behavior] which affects chemosensory behavior (PMID 29094189)
- 1,4-dimethylnaphthalene affects larval behavior (PMID 29094189)
- [1,4-dimethylnaphthalene affects larval behavior] which affects optomotor response (PMID 29094189)
